HSPA1B (heat shock 70kDa protein 1B)
Signalling relations curated in SPIKE. Organism: Homo sapiens.

- Member of: HSP70 (family)
- Upstream: ATM regulates (effect not stated) HSPA1B by phosphorylation
- Interacts with: HSPBP1 (Y2H) [PMID 16713569]; AIFM1 [PMID 11533664]; HSP90AB1 (IP) [PMID 16263121]; APAF1 [PMID 10934467]; ATXN1 (Y2H) [PMID 16713569]; YWHAZ [PMID 15324660]; YWHAG [PMID 15324660]; YWHAB [PMID 15324660]; APEX1 [PMID 10629618]; RAD23A [PMID 16712842]; DNAJC3 (IP) [PMID 16713569]; YWHAQ [PMID 15324660]; NOD1 (IP) [PMID 16083881]; BAG1 [PMID 11231577]